Compound: Acetylkitasamycin
KEGG compound C13074

Properties
  Formula: C41H64NO16R

Comment
  Acetylleucomycin A1 and A3 (R = 3-methylbutanoyl)
  Acetylleucomycin A4 and A5 (R = butanoyl)
  Acetylleucomycin A6 and A7 (R = propanoyl)
  Same as: D01614

Cross-references
  CAS: 178234-32-7
  PubChem: 585138
  ChEBI: 31165
  J-GLOBAL: J2.221.986C
